Pathway figure: Cholesterol-oxysterol metabolic pathway
Paper: A quantitative LC-MS/MS method for analysis of mitochondrial -specific oxysterol metabolism. Khushboo Borah, et al. Redox Biol. 2020 Sep;36:101595. PMC7317222, Fig. 6
Possible Homo sapiens genes, matched automatically to the figure's text: TH, CYP46A1, CH25H

Caption: Cholesterol-oxysterol metabolic pathway. Cholesterol is converted to bile acids by classical and acidic pathway. Enzymes specific to mitochondria and endoplasmic reticulum are colour coded. (For interpretation of the references to colour in this figure legend, the reader is referred to the Web version of this article.)
